Curated chemical-gene interactions, Comparative Toxicogenomics Database
Organism: Homo sapiens

Interactions in context:
- IFNG protein results in increased uptake of the compound (PMID 1325288)

Effects on cell and tissue processes:
- [[olaparib results in increased response to antineoplastic agent] which results in increased susceptibility to the compound] which results in increased positive regulation of cell death, in Neuroglia, Cell Line, Tumor (PMID 27515310)
- [[rucaparib results in increased response to antineoplastic agent] which results in increased susceptibility to the compound] which results in increased positive regulation of cell death, in Neural Stem Cells, Cell Line, Tumor (PMID 27515310)
- [olaparib results in increased response to antineoplastic agent] which results in increased susceptibility to the compound, in Neuroglia, Cell Line, Tumor (PMID 27515310)
- [rucaparib results in increased response to antineoplastic agent] which results in increased susceptibility to the compound, in Neural Stem Cells, Cell Line, Tumor (PMID 27515310)

Compound: 3-Iodobenzylguanidine (MeSH D019797)
